Target: TMEM147
Organism: Homo sapiens
Identifier: Q9BVK8
Protein name: BOS complex subunit TMEM147

Regulation collected from pathway and interaction resources:
1. MYC (Myc proto-oncogene protein) activates TMEM147 [SPIKE; PMID 17093053]
2. Binding partners, no direction known: ABHD16A [HPRD, HuRI, IntAct, SPIKE; PMID 14667819, 32296183, 17145710]; ABI3 [HPRD, SPIKE; PMID 16189514, 17145710]; CREB3L1 [HuRI, IntAct; PMID 25416956, 31515488, 32296183]; HTR2C [HINT, HuRI, IntAct; PMID 33961781, 32296183]; LDLRAD1 [HuRI, IntAct; PMID 25416956, 31515488, 32296183]; PACC1 [HINT, HuRI, IntAct; PMID 33961781, 32296183]

Intercellular roles and location: intracellular, plasma membrane, transmembrane